kep (ZFIN:ZDB-GENE-070117-2144)
Organism: Danio rerio
Type: Gene Ontology causal activity model

Annotated activities:
- ZDB-GENE-070117-2144 acts causally upstream of or within ventricular system development [PMID 9007242]
- ZDB-GENE-070117-2144 acts causally upstream of or within central nervous system maturation [PMID 9007242]